Category: prevacuolar compartment membrane
Organism: Homo sapiens
Source: Ramilowski location, location

Members (2):
1. VPS4A, VPS4B